Caption: Proposed signaling pathway of ITPs in B. mori. BNGR-A2 and -A34 function as ITP receptor. BNGR-A24, a putative receptor for TRPs, acts as an ITPL receptor rather than a receptor for ITP because of its low affinity with ITP. ITPs increase intracellular cGMP by activation of both membrane-bound BmGyc76c and NO-sensitive sGC, which is inhibited by ODQ. The signaling pathway via NO-sensitive sGC is shown in reference to the accepted signaling pathway for MIH in decapod crustaceans (). In brief, activation of receptors for ITPs results in cAMP production by adenylyl cyclase (AC) via G protein (G), and subsequent activation of cAMP-dependent protein kinase (PKA). PKA increases intracellular Ca2+ via the Ca2+ channel, consequently activating calmodulin (CaM). Calmodulin stimulates NO production by NO synthase (NOS), leading to activation of NO-sensitive sGC. Chronically elevated intracellular cAMP and cGMP activate PKA and cGMP-dependent protein kinase (PKG), respectively. These effectors contribute to multiple functions exhibited by ITPs, probably including ion homeostasis.
Paper: Identification and Characterization of Receptors for Ion Transport Peptide (ITP) and ITP-like (ITPL) in the Silkworm Bombyx mori. Chiaki Nagai, et al. J Biol Chem. 2014 Nov 14;289(46):32166-32177. PMC4231692, FIGURE 8
Pathway figure: Proposed signaling pathway of ITPs in B
